4,4'-Diapolycopenedial (cpd21042) in ModelSEED biochemistry

formula C30H36O2, charge 0, mass 428.0; SMILES C/C(C=O)=C\C=C\C(C)=C\C=C\C(C)=C\C=C\C=C(C)\C=C\C=C(C)\C=C\C=C(/C)C=O; InChIKey OBHXTIIHLYSQRY-RAGRHNDSSA-N

Synonyms: (2E,4E,6E,8E,10E,12E,14E,16E,18E,20E,22E)-2,6,10,15,19,23-hexamethyltetracosa-2,4,6,8,10,12,14,16,18,20,22-undecaenedial; (all-E)-2,6,10,15,19,23-hexamethyltetracosa-2,4,6,8,10,12,14,16,18,20,22-undecaenedial; 4,4'-diapo-psi,psi-carotenedial; 4,4'-diapolycopen-4,4'-dial; 4,4'-diapolycopene dialdehyde; all-trans-4,4'-diapolycopene-4,4'-dial; diapolycopendial; diapolycopenedial

KEGG C19798; MetaCyc CPD-13150; ChEBI 62450

Formed in:
- 4 O2 + 4 AH2 + 4,4'-Diapolycopene <=> 6 H2O + 4 A + 4,4'-Diapolycopenedial (rxn16514, EC 1.14.99.44)
- 4 O2 + 4,4'-Diapolycopene + 4 Donor-H2 <=> 6 H2O + 4,4'-Diapolycopenedial + 4 Acceptor (rxn22631, EC 1.14.99.44)
- 2 O2 + 2 Donor-H2 + 4,4'-diapolycopene-4-al <=> 3 H2O + 4,4'-Diapolycopenedial + 2 Acceptor (rxn48126)
- 4',4'-dihydroxy-4,4'-diapolycopen-4-al <=> H2O + 4,4'-Diapolycopenedial (rxn48431)
- 4 O2 + 8 H+ + 4,4'-Diapolycopene + 4 Donor-H2 <=> 6 H2O + 4,4'-Diapolycopenedial + 4 Sulfur-Acceptors (rxn49990)
Consumed in:
- 2 H2O + 4,4'-Diapolycopenedial + 2 Acceptor <=> 2 H+ + 4,4'-diapolycopen-4,4'-dioic acid + 2 Donor-H2 (rxn22632, EC 1.2.99.-)
- H2O + 4,4'-Diapolycopenedial + Acceptor <=> H+ + Donor-H2 + 4,4'-diapolycopen-4-al-4'-oate (rxn42891)
- 2 H2O + 4,4'-Diapolycopenedial + 2 Sulfur-Acceptors <=> 6 H+ + 4,4'-diapolycopen-4,4'-dioic acid + 2 Donor-H2 (rxn51540)